# Pyridoxine phosphate
KEGG compound C00627
Also called: Pyridoxine 5'-phosphate; Pyridoxine 5-phosphate; Pyridoxol 5'-phosphate

Properties
  Formula: C8H12NO6P
  Exact mass: 249.0402
  Mol weight: 249.16

Reactions
  Pyridoxine phosphate + Oxygen <=> Hydrogen peroxide + Pyridoxal phosphate (R00278, EC 1.4.3.5)
  ATP + Pyridoxine <=> ADP + Pyridoxine phosphate (R01909, EC 2.7.1.35)
  Pyridoxine + Orthophosphate <=> Pyridoxine phosphate + H2O (R01911, EC 3.1.3.74)
  3-Amino-2-oxopropyl phosphate + 1-Deoxy-D-xylulose 5-phosphate <=> Pyridoxine phosphate + Orthophosphate + 2 H2O (R05838, EC 2.6.99.2)

Pathways
  Vitamin B6 metabolism (map00750)
  Metabolic pathways (map01100)
  Biosynthesis of cofactors (map01240)

Modules
  Pyridoxal-P biosynthesis, erythrose-4P => pyridoxal-P (M00124)

Cross-references
  CAS: 447-05-2
  PubChem: 3900
  KNApSAcK: C00007505
  PDB-CCD: PXP[PDBj]
  NIKKAJI: J196.145D
